Multidrug resistance-associated protein 4 (gene ABCC4, UniProt O15439, HMDBP03952, locus 13q32); also called ATP-binding cassette sub-family C member 4, MOAT-B, MRP/cMOAT-related ABC transporter, Multi-specific organic anion transporter B

Organism: Homo sapiens
Type: transporter
EC: 7.6.2.-, 7.6.2.2, 7.6.2.3
Location: Membrane; Multi-pass membrane protein
General function: Involved in ATP binding
Specific function: May be an organic anion pump relevant to cellular detoxification
Domains: ABC_tran (PF00005), ABC_membrane (PF00664)

Pathways
Acetaminophen Metabolism Pathway (SMP00640); Azathioprine Action Pathway (SMP00427); Lamivudine Metabolism Pathway (SMP00649); Mercaptopurine Action Pathway (SMP00428); Mercaptopurine Metabolism Pathway (SMP00609); Thioguanine Action Pathway (SMP00430)

Associated metabolites
Glutathione (PMID 11802779); Folic acid (PMID 12036927, 12883481); Oseltamivir (PMID 19029202); Thioguanine (PMID 14643890); Sorafenib (PMID 19773380); Hydroxycelecoxib (PMID 12835412); Methotrexate (PMID 11447229, 12883481, 14643890, 11856762); 4'-Hydroxydiclofenac (PMID 12835412); Folinic acid (PMID 12036927); O-Desmethylverapamil (D-702) (PMID 12036927, 14643890); Flurbiprofen (PMID 12835412); Adefovir Dipivoxil (PMID 10470083); Nateglinide (PMID 17939016); Meloxicam (PMID 17939016); Dipyridamole (PMID 11856762, 12695538, 12883481); Ketoprofen (PMID 12835412); Probenecid (PMID 11856762, 12036927, 12883481); Mercaptopurine (PMID 11447229); Rosuvastatin (PMID 19940267); Sulfinpyrazone (PMID 12036927); Sunitinib (PMID 19773380); Cefazolin (PMID 17344354); Cyclic AMP (PMID 11447229, 11856762, 12036927, 11802779); Cholic acid (PMID 12883481, 14643890); Taurocholic acid (PMID 12523936)

Gene Ontology
Component: intrinsic to membrane; integral to membrane; cell part; membrane part; membrane
Function: primary active transmembrane transporter activity; chloride channel activity; anion channel activity; atpase activity, coupled to transmembrane movement of substances; hydrolase activity, acting on acid anhydrides, in phosphorus-containing anhydrides; nucleotide binding; catalytic activity; hydrolase activity; nucleoside binding; purine nucleoside binding; adenyl nucleotide binding; adenyl ribonucleotide binding; atp binding; transporter activity; hydrolase activity, acting on acid anhydrides; p-p-bond-hydrolysis-driven transmembrane transporter activity; pyrophosphatase activity; substrate-specific transmembrane transporter activity; binding; active transmembrane transporter activity; atpase activity; ion channel activity; ion transmembrane transporter activity; transmembrane transporter activity; nucleoside-triphosphatase activity
Process: ion transport; transmembrane transport; transport; establishment of localization

References
PMID 18669648, PMID 19690332, PMID 17081983, PMID 15057823, PMID 9270026, PMID 9661885, PMID 12105214, PMID 18300232